Organism: Blochmanniella floridana

Sub-pathway: N-acetyl-alpha-D-glucosamine 1-phosphate from alpha-D-glucosamine 6-phosphate (route II)
Step 2 of 2: Bifunctional protein GlmU, gene glmU (Bfl010), UniProt Q7VQV4, EC 2.7.7.23, 2.3.1.157
  alpha-D-glucosamine 1-phosphate + acetyl-CoA = N-acetyl-alpha-D-glucosamine 1-phosphate + CoA + H(+) [RHEA:13725]
  N-acetyl-alpha-D-glucosamine 1-phosphate + UTP + H(+) = UDP-N-acetyl-alpha-D-glucosamine + diphosphate [RHEA:13509]
  Cofactors: Mg(2+)
  Location: Cytoplasm
  Function: Catalyzes the last two sequential reactions in the de novo biosynthetic pathway for UDP-N-acetylglucosamine (UDP-GlcNAc). The C-terminal domain catalyzes the transfer of acetyl group from acetyl coenzyme A to glucosamine-1-phosphate (GlcN-1-P) to produce N-acetylglucosamine-1-phosphate (GlcNAc-1-P), which is converted into UDP-GlcNAc by the transfer of uridine 5-monophosphate (from uridine 5-triphosphate), a reaction catalyzed by the N-terminal domain.
  Evidence for the pathway: by sequence model

Sub-pathway: UDP-N-acetyl-alpha-D-glucosamine from N-acetyl-alpha-D-glucosamine 1-phosphate
Step 1 of 1: Bifunctional protein GlmU, gene glmU (Bfl010), UniProt Q7VQV4, EC 2.7.7.23, 2.3.1.157
  alpha-D-glucosamine 1-phosphate + acetyl-CoA = N-acetyl-alpha-D-glucosamine 1-phosphate + CoA + H(+) [RHEA:13725]
  N-acetyl-alpha-D-glucosamine 1-phosphate + UTP + H(+) = UDP-N-acetyl-alpha-D-glucosamine + diphosphate [RHEA:13509]
  Cofactors: Mg(2+)
  Location: Cytoplasm
  Evidence for the pathway: by sequence model

Pathway: UDP-N-acetyl-alpha-D-glucosamine biosynthesis (nucleotide-sugar biosynthesis) in Blochmanniella floridana.
